Organism: Haemophilus somnus 2336
Source: RegPrecise 3
Regulator type: Transcription factor
Regulation mode: repressor
Size: 3 genes in 2 operons
Method: comparative genomics reconstruction; positions are relative to the first gene's start codon

Regulated operons:
Operon nrdA
  Sites: ACACATTATCTTGTAG at -78 (score 5); TAACTATATCTTGTGT at -47 (score 5.3)
  nrdA (HSM_0366): Ribonucleotide reductase of class Ia (aerobic), alpha subunit (EC 1.17.4.1)
Operon nrdD-nrdG
  Sites: ACACAATATATAGTGG at -87 (score 5.6); TAACAATATATAGTGA at -56 (score 5); ACGCAACATATAGGTT at -25 (score 4.3)
  nrdD (HSM_0537): Ribonucleotide reductase of class III (anaerobic), large subunit (EC 1.17.4.2)
  nrdG (HSM_0538): Ribonucleotide reductase of class III (anaerobic), activating protein (EC 1.97.1.4)

Regulon: NrdR regulon
Biological process: Deoxyribonucleotide biosynthesis
Effector: Deoxyribonucleotides
Regulator family: NrdR
Regulator locus tag: HSM_1535
Regulog: NrdR - Pasteurellales
